Candidate Caenorhabditis elegans genes, from OCR of the figure and alias matching: daf-2, age-1, cdr-1, skn-1, daf-16

Caption: Integrative scheme. Cadmium (Cd) ingresses into the mitochondria and induces toxicity and alterations in mitochondrial function, such as the reduction of mitochondrial membrane potential (ΔΨm), mitochondrial oxygen consumption, and the increase of mitochondrial reactive oxygen species (ROS), which may be attributable to the reduction of mitochondrial mass. Conversely, sulforaphane (SFN) can prevent mitochondrial alterations by increasing mitochondrial mass through the regulation of the IIS pathway. Furthermore, the Cd response gene (CDR-1) could be implicated in Cd protection. Ultimately, the effect of SFN on mitochondrial alterations is evidenced by enhanced health in the nematode Caenorhabditis elegans (C. elegans). AGE-1: phosphatidylinositol 3-kinase gene protein, CdCl2: cadmium chloride, DAF-16: forkhead box O (FoxO) orthologous gene, DAF-2: receptor tyrosine kinase (IGFR) homologous gene protein, P: phosphate group, PDK-1: 3-phosphoinositide-dependent protein kinase 1, PIP3: phosphatidylinositol 3,4,5-trisphosphate, SKN-1c: ortholog of nuclear factor erythroid 2-related factor 2 (Nrf2). Created with biorender.com (published with permission from biorender.com)
Paper: Sulforaphane Exposure Prevents Cadmium-Induced Toxicity and Mitochondrial Dysfunction in the Nematode Caenorhabditis elegans by Regulating the Insulin/Insulin-like Growth Factor Signaling (IIS) Pathway. Estefani Yaquelin Hernández-Cruz, et al. Antioxidants (Basel). 2024 May;13(5). PMC11117759, F10
Pathway figure: Integrative scheme
